Reaction: ATP + Coenzyme A + 2-Coumarate <-> Diphosphate + AMP + 2-Coumaroyl-CoA (SABIO-RK)

Petroselinum crispum: 4-coumarate---CoA ligase (EC 6.2.1.12). Source: 4-Coumarate:CoA ligase from cell suspension cultures of Petroselinum hortense Hoffm. Partial purification, substrate specificity, and further properties (PMID 921295).
  - 2-Coumarate + Coenzyme A + ATP => AMP + 2-Coumaroyl-CoA + Diphosphate; pH 7.8, 30 °C; concentration(Coenzyme A) 0.0003 M, concentration(ATP) 0.005 M, Vmax 6.1e-12 katal, Km(2-Coumarate) 0.00014 M, Vmax/Km(2-Coumarate) 4.3e-08 katal M^-1 , concentration(2-Coumarate) 0.0005 M